leporin B (cpd47722) in ModelSEED biochemistry

formula C22H24NO3, charge -1, mass 351.444; SMILES C/C=C/[C@@H]1Oc2c(-c3ccccc3)cn([O-])c(=O)c2[C@@H]2[C@H]1CCC[C@H]2C; InChIKey FJMMZKQFUHYDPJ-XOUBBZGBSA-N

MetaCyc CPD-25617

Formed in:
- O2 + Reduced flavin + leporin C <=> H2O + 2 H+ + Flavin + leporin B (rxn57073)
Consumed in:
- S-Adenosyl-L-methionine + leporin B <=> S-Adenosyl-homocysteine + leporin A (rxn58852)